A glycan

## Properties
  Mass: 486.4 (Asn)
  Composition: (Glc)3 (Asn)1

This glycan is (Glc)3 (Asn)1.
KEGG glycan G12222

## Comment
  synthetic (CCSD:8459 9714 17470 19764 19765 21224 26854 26856 26857 28709)

## Cross-references
  CCSD
  :
  8459
  9714
  9729
  10416
  10417
  12586
  12592
  12593
  14043
  17470
  19764
  19765
  21224
  26854
  26856
  26857
  28709
  GlyTouCan:
  G34367WV
  JCGGDB:
  JCGG-STR028526
